Ppp1r3g (MGI:MGI:1923737)
Organism: Mus musculus
Type: Gene Ontology causal activity model

Annotated activities:
- Ppp1r3g has glycogen binding [direct assay: PMID 21471512]
- Ppp1r3g acts causally upstream of or within positive regulation of glycogen biosynthetic process [direct assay, mutant phenotype: PMID 21471512]
- Ppp1r3g acts causally upstream of or within positive regulation of glycogen (starch) synthase activity [mutant phenotype: PMID 21471512]
- Ppp1r3g acts causally upstream of or within glucose homeostasis [direct assay: PMID 21471512]
- Ppp1r3g has protein phosphatase binding; input Ppp1ca; occurs in liver [physical interaction: PMID 21471512]
- Ppp1r3g has protein phosphatase binding; input Ppp1cb [physical interaction: PMID 21471512]
Other statements:
- Ppp1r3g (located in cytoplasm (part of hepatocyte)) [direct assay: PMID 21471512]
- alpha-1,4-glucan glucosyltransferase (UDP-glucose donor) activity
- positive regulation of glycogen (starch) synthase activity